Rose Bengal
Mus musculus, Comparative Toxicogenomics Database, MeSH D012395

Rose Bengal results in decreased activity of protein:
- Tpo (PMID 3172283)

Interactions in context:
- 7-Ala-angiotensin (1-7) inhibits the reaction [KLKB1 gene mutant form results in decreased susceptibility to Rose Bengal] (PMID 25339356)
- KLKB1 gene mutant form results in decreased susceptibility to Rose Bengal (PMID 25339356)
- nimesulide inhibits the reaction [KLKB1 gene mutant form results in decreased susceptibility to Rose Bengal] (PMID 25339356)
- splitomicin inhibits the reaction [KLKB1 gene mutant form results in decreased susceptibility to Rose Bengal] (PMID 25339356)

Effects on cell and tissue processes:
- Rose Bengal results in increased DNA catabolic process, endonucleolytic, in Stomach (PMID 12160896)
- Rose Bengal results in increased DNA catabolic process, endonucleolytic, in Colon (PMID 12160896)
- Rose Bengal results in increased DNA catabolic process, endonucleolytic, in Urinary Bladder (PMID 12160896)
- Rose Bengal results in increased DNA catabolic process, endonucleolytic, in Liver (PMID 12160896)
- Rose Bengal results in increased DNA catabolic process, endonucleolytic, in Kidney (PMID 12160896)
- Rose Bengal results in increased DNA catabolic process, endonucleolytic, in Lung (PMID 12160896)
- Rose Bengal results in increased DNA catabolic process, endonucleolytic, in Brain (PMID 12160896)
- [Rose Bengal affects thyroid hormone metabolic process] which affects the abundance of Triiodothyronine, in Serum (PMID 3172283)
- [Rose Bengal affects thyroid hormone metabolic process] which results in decreased abundance of Thyroxine, in Serum (PMID 3172283)
